A lipid-related gene of Macaca mulatta (LIPID MAPS Proteome Database).

KEGG pathways: Glycerolipid metabolism; Glycerophospholipid metabolism; Metabolic pathways; Triacylglycerol biosynthesis
GO function: transferase activity, transferring acyl groups (IEA)
GO component: endoplasmic reticulum (IEA); membrane (IEA)

Name of this entry: LCLAT1, lysocardiolipin acyltransferase 1 (Macaca mulatta).